Thiosulfate sulfurtransferase glpE (glpE, PA0589)

Organism: Pseudomonas aeruginosa PAO1
Location: Cytoplasm
Specific function: thiosulfate sulfurtransferase activity

Reactions
Cyanide + Thiosulfate => Thiocyanate + Sulfite + Hydrogen ion

Metabolites
Cyanide; Hydrogen cyanide; Hydrogen ion; Sulfite; Thiocyanate; Thiosulfate

Gene Ontology
Component: cytoplasm
Function: thiosulfate sulfurtransferase activity